Class: catalytic receptor

Ligands:
- Endogenous: TRAIL [TNFSF10] (agonist, non-selective; pKd 7.2; human)
- Approved drug: aponermin (agonist; human; PMID 38441805)
- tigatuzumab (antibody, agonist, selective; pKd 8.5; human)

Rank order of potency: FADD (Human)

Target: death receptor 5
Family: Tumour necrosis factor (TNF) receptor family
Genes: human TNFRSF10B; mouse Tnfrsf10b; rat Tnfrsf10b